# eledoisin
Type: peptide

Targets:
NK1 receptor [TACR1] (agonist, full agonist; pIC50 8.6; human; PMID 8702757)
NK3 receptor [TACR3] (agonist, full agonist; pIC50 6.2-6.6; human; PMID 8702757, 1312036)